Long-chain alcohol (cpd11650) in ModelSEED biochemistry

formula CH3OR, charge 0, mass 32.0; SMILES *CO

KEGG C00339

Formed in:
- H2O + Wax ester <=> Long-chain alcohol + Long-chain carboxylate (rxn06085, EC 3.1.1.50)
- 2 NADPH + 2 H+ + Long-chain acyl-CoA <=> 2 NADP + CoA + Long-chain alcohol (rxn40006, EC 1.2.1.84)
Consumed in:
- O2 + 2 Long-chain alcohol <=> 2 H2O + 2 Long-chain aldehyde (rxn05761, EC 1.1.3.20)
- H2O + 2 NAD + Long-chain alcohol <=> 2 NADH + 2 H+ + Long-chain carboxylate (rxn06069, EC 1.1.1.192)
- Acyl-CoA + Long-chain alcohol <=> CoA + Long-chain ester (rxn06070, EC 2.3.1.75)
- Long-chain alcohol + Acylglycerone phosphate <=> Long-chain acid anion + O-Alkylglycerone phosphate (rxn06644, EC 2.5.1.26)